kidney development enabled by pkd2 (D. rerio)
Organism: Danio rerio
Type: Gene Ontology causal activity model

Activities:
1. activity of pkd2 [PMID 30582331]
   is causally upstream of or within kidney development [PMID 30582331]

Gene products: pkd2